H2-M3
Organism: Mus musculus

Ligands in cell-cell communication lists:
1. B2m (Beta-2-microglobulin): listed by Baccin 2020; secreted ligand; curators' verdict: incorrect; PMID 11169396